Curated model of A. baumannii AB5075 (BioModels MODEL2406250009): Purine metabolism
Organism: Acinetobacter baumannii AB5075
71 reactions and 58 genes.
The model assigns no subsystems; reactions are grouped by the KEGG pathway of their KEGG reaction, so a group may be only a fragment of its pathway.

- AMP + ATP <-> 2 ADP in the cytosol. Adenylate kinase (EC 2.7.4.3), encoded by ABUW_2873.
- ATP -> CAMP + Diphosphate in the cytosol. Adenylate cyclase (EC 4.6.1.1), encoded by ABUW_2208.
- CAMP + H2O -> AMP + H+ in the cytosol. 3',5'-cyclic-nucleotide phosphodiesterase (EC 3.1.4.53, 3.1.4.17), encoded by ABUW_0506.
- Allantoate + H2O <-> (-)-Ureidoglycolate + Urea in the cytosol. Allantoate amidinohydrolase  reversible (EC 3.5.3.4), encoded by ABUW_0126.
- 2 H+ + H2O + (-)-Ureidoglycolate -> CO2 + Glyoxylate + 2 Ammonium in the cytosol. Ureidoglycolate hydrolase (EC 3.5.3.19, 3.5.1.116), encoded by ABUW_0125.
- 2 H+ + H2O + Urea -> CO2 + 2 Ammonium in the cytosol. Urease (EC 3.5.1.5), encoded by (ABUW_2882 and ABUW_2883) or ABUW_2880 or (ABUW_2884 and ABUW_2882 and ABUW_2880 and ABUW_2879 and ABUW_2881 and ABUW_2883 and ABUW_2885).
- P1,P4-Bis(5'-adenosyl) tetraphosphate + H2O -> 2 ADP + 2 H+ in the cytosol. Ap4A hydrolase (EC 3.6.1.41), encoded by ABUW_0497.
- L-Glutamine + H2O + 5-Phospho-alpha-D-ribose 1-diphosphate -> L-Glutamate + Diphosphate + 5-Phospho-beta-D-ribosylamine in the cytosol. Glutamine phosphoribosyldiphosphate amidotransferase (EC 2.4.2.14), encoded by ABUW_1446.
- ATP + Glycine + 5-Phospho-beta-D-ribosylamine <-> ADP + N1-(5-Phospho-D-ribosyl)glycinamide + H+ + Phosphate in the cytosol. Phosphoribosylglycinamide synthase (EC 6.3.4.13), encoded by ABUW_1531.
- 10-Formyltetrahydrofolate + N1-(5-Phospho-D-ribosyl)glycinamide <-> N2-Formyl-N1-(5-phospho-D-ribosyl)glycinamide + H+ + 5,6,7,8-Tetrahydrofolate in the cytosol. Phosphoribosylglycinamide formyltransferase (EC 2.1.2.2), encoded by ABUW_0980.
- 10-Formyltetrahydrofolate + 5-Amino-1-(5-Phospho-D-ribosyl)imidazole-4-carboxamide <-> 5-Formamido-1-(5-phospho-D-ribosyl)imidazole-4-carboxamide + 5,6,7,8-Tetrahydrofolate in the cytosol. Phosphoribosylaminoimidazolecarboxamide formyltransferase (EC 2.1.2.3), encoded by ABUW_1532.
- H2O + IMP <-> 5-Formamido-1-(5-phospho-D-ribosyl)imidazole-4-carboxamide in the cytosol. IMP cyclohydrolase (EC 3.5.4.10, 2.1.2.3), encoded by ABUW_1532.
- ATP + GTP -> AMP + Guanosine 3'-diphosphate 5'-triphosphate + H+ in the cytosol. GTP diphosphokinase (EC 2.7.6.5), encoded by ABUW_1957 or ABUW_3302.
- Guanosine 3'-diphosphate 5'-triphosphate + H2O -> H+ + Phosphate + Guanosine 3',5'-bis(diphosphate) in the cytosol. Guanosine-5'-triphosphate,3'-diphosphate diphosphatase (EC 3.6.1.40, 3.6.1.11), encoded by ABUW_3275.
- H2O + Guanosine 3',5'-bis(diphosphate) -> GDP + Diphosphate in the cytosol. Guanosine-3',5'-bis(diphosphate) 3'-diphosphatase (EC 3.1.7.2), encoded by ABUW_0309 or ABUW_3300.
- ATP + GDP <-> ADP + GTP in the cytosol. Nucleoside-diphosphate kinase (ATP:GDP) (EC 2.7.4.6), encoded by ABUW_2873 or ABUW_3381.
- H2O + Xanthosine 5'-phosphate -> Phosphate + Xanthosine in the periplasm. 5'-nucleotidase (XMP) (EC 3.1.3.5), encoded by ABUW_2073.
- H2O + IMP -> Inosine + Phosphate in the periplasm. 5'-nucleotidase (IMP) (EC 3.1.3.5, 3.1.3.99), encoded by ABUW_2073.
- DAMP + H2O -> Deoxyadenosine + Phosphate in the periplasm. 5'-nucleotidase (dAMP) (EC 3.1.3.89, 3.1.3.5), encoded by ABUW_2073.
- AMP + H2O -> Adenosine + Phosphate in the cytosol. 5'-nucleotidase (AMP) (EC 3.1.3.5), encoded by ABUW_1130.
- Adenosine + H+ + H2O -> Inosine + Ammonium in the cytosol. Adenosine deaminase (EC 3.5.4.4), encoded by ABUW_2754 or ABUW_3217.
- Inosine + Phosphate <-> Hypoxanthine + Alpha-D-Ribose 1-phosphate in the cytosol. Purine-nucleoside phosphorylase (Inosine) (EC 2.4.2.15, 2.4.2.1), no gene assigned.
- H2O + Hypoxanthine + Nicotinamide adenine dinucleotide -> H+ + Nicotinamide adenine dinucleotide - reduced + Xanthine in the cytosol. Hypoxanthine dehydrogenase (EC 1.17.1.4), encoded by ABUW_1196 and ABUW_1197.
- H2O + Nicotinamide adenine dinucleotide + Xanthine -> H+ + Nicotinamide adenine dinucleotide - reduced + Urate in the cytosol. Xanthine dehydrogenase (EC 1.17.1.4), encoded by ABUW_1104 or (ABUW_1196 and ABUW_1197).
- 5-Phospho-alpha-D-ribose 1-diphosphate + Xanthine -> Diphosphate + Xanthosine 5'-phosphate in the cytosol. Xanthine phosphoribosyltransferase (EC 2.4.2.8, 2.4.2.22), encoded by ABUW_0458.
- ATP + Ammonium + Xanthosine 5'-phosphate -> AMP + GMP + 2 H+ + Diphosphate in the cytosol. GMP synthase (EC 6.3.5.2), encoded by ABUW_0404.
- ATP + GMP <-> ADP + GDP in the cytosol. Guanylate kinase (GMP:ATP) (EC 2.7.4.8), encoded by ABUW_0311.
- GMP + H2O -> Guanosine + Phosphate in the cytosol. 5'-nucleotidase (GMP) (EC 3.1.3.5), encoded by ABUW_1130.
- Guanosine + Phosphate <-> Guanine + Alpha-D-Ribose 1-phosphate in the cytosol. Purine-nucleoside phosphorylase (Guanosine) (EC 2.4.2.15, 2.4.2.1), no gene assigned.
- Guanine + H+ + H2O -> Ammonium + Xanthine in the cytosol. Guanine deaminase (EC 3.5.4.3), encoded by ABUW_2561 or ABUW_3895.
- Guanine + 5-Phospho-alpha-D-ribose 1-diphosphate -> GMP + Diphosphate in the cytosol. Guanine phosphoribosyltransferase (EC 2.4.2.8, 2.4.2.22, 2.4.2.7), encoded by ABUW_3897.
- Adenosine + Phosphate <-> Adenine + Alpha-D-Ribose 1-phosphate in the cytosol. Purine-nucleoside phosphorylase (Adenosine) (EC 2.4.2.1), no gene assigned.
- Deoxyadenosine + Phosphate <-> 2-Deoxy-D-ribose 1-phosphate + Adenine in the cytosol. Purine-nucleoside phosphorylase (Deoxyadenosine) (EC 2.4.2.1), no gene assigned.
- Deoxyinosine + Phosphate <-> 2-Deoxy-D-ribose 1-phosphate + Hypoxanthine in the cytosol. Purine-nucleoside phosphorylase (Deoxyinosine) (EC 2.4.2.4, 2.4.2.1), no gene assigned.
- Hypoxanthine + 5-Phospho-alpha-D-ribose 1-diphosphate -> IMP + Diphosphate in the cytosol. Hypoxanthine phosphoribosyltransferase (Hypoxanthine) (EC 2.4.2.8), encoded by ABUW_3897.
- L-Aspartate + GTP + IMP -> N6-(1,2-Dicarboxyethyl)-AMP + GDP + 2 H+ + Phosphate in the cytosol. Adenylosuccinate synthase (EC 6.3.4.4), encoded by ABUW_2745.
- N6-(1,2-Dicarboxyethyl)-AMP <-> AMP + Fumarate in the cytosol. Adenylsuccinate lyase (EC 4.3.2.2), encoded by ABUW_1122.
- (S)-2-[5-Amino-1-(5-phospho-D-ribosyl)imidazole-4-carboxamido]succinate <-> 5-Amino-1-(5-Phospho-D-ribosyl)imidazole-4-carboxamide + Fumarate in the cytosol. Adenylosuccinate lyase (EC 4.3.2.2), encoded by ABUW_1122.
- H2O + IMP + Nicotinamide adenine dinucleotide -> H+ + Nicotinamide adenine dinucleotide - reduced + Xanthosine 5'-phosphate in the cytosol. IMP dehydrogenase (EC 1.1.1.205), encoded by ABUW_0162 or ABUW_1783.
- ATP + L-Glutamine + H2O + Xanthosine 5'-phosphate -> AMP + L-Glutamate + GMP + 2 H+ + Diphosphate in the cytosol. GMP synthase (EC 6.3.5.2), encoded by ABUW_0404 or ABUW_3755.
- H2O + Xanthosine 5'-phosphate -> Phosphate + Xanthosine in the cytosol. 5'-nucleotidase (XMP) (EC 3.1.3.5), encoded by ABUW_1130.
- H2O + IMP -> Inosine + Phosphate in the cytosol. 5'-nucleotidase (IMP) (EC 3.1.3.5, 3.1.3.99), encoded by ABUW_1130.
- Adenosine + ATP -> ADP + AMP + H+ in the cytosol. Adenosine kinase (EC 2.7.1.74, 2.7.1.20), encoded by ABUW_1799 or ABUW_2873.
- AMP + H2O -> Adenosine + Phosphate in the periplasm. 5'-nucleotidase (AMP) (EC 3.1.3.5), encoded by ABUW_2073.
- DGMP + H2O -> Deoxyguanosine + Phosphate in the periplasm. 5'-nucleotidase (dGMP) (EC 3.1.3.89, 3.1.3.5), encoded by ABUW_2073.
- GMP + H2O -> Guanosine + Phosphate in the periplasm. 5'-nucleotidase (GMP) (EC 3.1.3.5), encoded by ABUW_2073.
- ATP + H2O -> ADP + H+ + Phosphate in the cytosol. Nucleoside-triphosphatase (ATP) (EC 3.6.4.9, 3.6.1.15, 3.6.1.3, 3.6.1.5, 3.6.1.8, 3.6.3.1, 3.6.3.10, 3.6.3.11, 3.6.3.12, 3.6.3.14, 3.6.3.15, 3.6.3.16, 3.6.3.17, 3.6.3.18, 3.6.3.19, 3.6.3.2, 3.6.3.20, 3.6.3.21, 3.6.3.22, 3.6.3.23, 3.6.3.24, 3.6.3.25, 3.6.3.26, 3.6.3.27, 3.6.3.28, 3.6.3.29, 3.6.3.3, 3.6.3.30, 3.6.3.31, 3.6.3.32, 3.6.3.33, 3.6.3.34, 3.6.3.35, 3.6.3.36, 3.6.3.37, 3.6.3.38, 3.6.3.39, 3.6.3.4, 3.6.3.40, 3.6.3.41, 3.6.3.42, 3.6.3.43, 3.6.3.44, 3.6.3.46, 3.6.3.47, 3.6.3.48, 3.6.3.49, 3.6.3.5, 3.6.3.50, 3.6.3.51, 3.6.3.52, 3.6.3.53, 3.6.3.54, 3.6.3.6, 3.6.3.7, 3.6.3.8, 3.6.3.9, 3.6.4.1, 3.6.4.10, 3.6.4.11, 3.6.4.12, 3.6.4.13, 3.6.4.2, 3.6.4.3, 3.6.4.4, 3.6.4.5, 3.6.4.6, 3.6.4.7, 3.6.4.8), encoded by ABUW_3368 or ABUW_0899 or ABUW_3879.
- H2O + ITP -> H+ + IDP + Phosphate in the cytosol. Nucleoside-triphosphatase (ITP) (EC 3.6.1.5, 3.6.1.-), encoded by ABUW_3368.
- GTP + H2O -> GDP + H+ + Phosphate in the cytosol. Nucleoside-triphosphatase (GTP) (EC 3.6.5.6, 3.6.1.15, 3.6.1.5, 3.6.5.1, 3.6.5.2, 3.6.5.3, 3.6.5.4, 3.6.5.5), encoded by ABUW_3368.
- DITP + H2O -> DIMP + H+ + Diphosphate in the cytosol. Nucleoside triphosphate pyrophosphorylase (ditp) (EC 3.6.1.66, 3.6.1.-), encoded by ABUW_3300 or ABUW_3409.
- H2O + XTP -> H+ + Diphosphate + Xanthosine 5'-phosphate in the cytosol. Nucleoside triphosphate pyrophosphorylase (xtp) (EC 3.6.1.66, 3.6.1.-), encoded by ABUW_3409.
- GTP + H2O -> GMP + H+ + Diphosphate in the cytosol. Nucleoside triphosphate pyrophosphorylase (gtp) (EC 3.6.1.8, 3.6.1.-, 3.6.1.9), encoded by ABUW_1356 or ABUW_0390 or ABUW_3300.
- ATP + H2O -> AMP + H+ + Diphosphate in the cytosol. Nucleoside triphosphate pyrophosphorylase (atp) (EC 3.6.1.8, 3.6.1.9), encoded by ABUW_3300.
- H2O + ITP -> H+ + IMP + Diphosphate in the cytosol. Nucleoside triphosphate pyrophosphorylase (itp) (EC 3.6.1.8, 3.6.1.-, 3.6.1.9), encoded by ABUW_3300 or ABUW_3409.
- 5-amino-1-(5-phospho-D-ribosyl)imidazole-4-carboxylate + L-Aspartate + ATP -> (S)-2-[5-Amino-1-(5-phospho-D-ribosyl)imidazole-4-carboxamido]succinate + ADP + H+ + Phosphate in the cytosol. Phosphoribosylaminoimidazolesuccinocarboxamide synthase (EC 6.3.2.6), encoded by ABUW_0059.
- ADP + Reduced thioredoxin -> DADP + H2O + Oxidized thioredoxin in the cytosol. Ribonucleoside-diphosphate reductase (ADP) (EC 1.17.4.1), encoded by ABUW_3276 or ABUW_0517 or (ABUW_3183 and ABUW_3185).
- ATP + DAMP <-> ADP + DADP in the cytosol. Deoxyadenylate kinase (EC 2.7.4.3, 2.7.4.11, 2.7.4.13), encoded by ABUW_1219 or ABUW_2873.
- ATP + DADP <-> ADP + DATP in the cytosol. Nucleoside-diphosphate kinase (ATP:dADP) (EC 2.7.4.6), encoded by ABUW_2873 or ABUW_3381.
- GDP + Reduced thioredoxin -> DGDP + H2O + Oxidized thioredoxin in the cytosol. Ribonucleoside-diphosphate reductase (GDP) (EC 1.17.4.1), encoded by ABUW_3276 or ABUW_0517 or (ABUW_3183 and ABUW_3185).
- ATP + DGMP <-> ADP + DGDP in the cytosol. Deoxyguanylate kinase (dGMP:ATP) (EC 2.7.4.8, 2.7.4.12, 2.7.4.13), encoded by ABUW_0311.
- ATP + DGDP <-> ADP + DGTP in the cytosol. Nucleoside-diphosphate kinase (ATP:dGDP) (EC 2.7.4.6), encoded by ABUW_2873 or ABUW_3381.
- DGTP + H2O -> DGMP + H+ + Diphosphate in the cytosol. Nucleoside triphosphate pyrophosphorylase (dgtp) (EC 3.6.1.19, 3.6.1.-, 3.6.1.9), encoded by ABUW_1356 or ABUW_0390 or ABUW_3300.
- DGMP + H2O -> Deoxyguanosine + Phosphate in the cytosol. 5'-nucleotidase (dGMP) (EC 3.1.3.89, 3.1.3.5), encoded by ABUW_1130.
- ATP + Deoxyguanosine -> ADP + DGMP + H+ in the cytosol. Deoxyguanosine kinase (EC 2.7.1.113, 2.7.1.145, 2.7.1.74), no gene assigned.
- DGTP + H2O -> Deoxyguanosine + Inorganic triphosphate in the cytosol. Nucleoside triphosphate tripolyhydrolase (EC 3.1.5.1), encoded by ABUW_1001.
- ATP + H+ + Sulfate -> Adenosine 5'-phosphosulfate + Diphosphate in the cytosol. Sulfate adenylyltransferase (EC 2.7.7.4), encoded by ABUW_2895 and ABUW_2896.
- Adenosine 5'-phosphosulfate + ATP -> ADP + H+ + 3'-Phosphoadenylyl sulfate in the cytosol. Adenylyl-sulfate kinase (EC 2.7.1.25), encoded by ABUW_3833.
- ATP + H2O -> ADP + H+ + Phosphate in the cytosol. ATP maintenance requirement (EC 3.6.1.15, 3.6.1.3, 3.6.1.5, 3.6.1.8, 3.6.3.1, 3.6.3.10, 3.6.3.11, 3.6.3.12, 3.6.3.14, 3.6.3.15, 3.6.3.16, 3.6.3.17, 3.6.3.18, 3.6.3.19, 3.6.3.2, 3.6.3.20, 3.6.3.21, 3.6.3.22, 3.6.3.23, 3.6.3.24, 3.6.3.25, 3.6.3.26, 3.6.3.27, 3.6.3.28, 3.6.3.29, 3.6.3.3, 3.6.3.30, 3.6.3.31, 3.6.3.32, 3.6.3.33, 3.6.3.34, 3.6.3.35, 3.6.3.36, 3.6.3.37, 3.6.3.38, 3.6.3.39, 3.6.3.4, 3.6.3.40, 3.6.3.41, 3.6.3.42, 3.6.3.43, 3.6.3.44, 3.6.3.46, 3.6.3.47, 3.6.3.48, 3.6.3.49, 3.6.3.5, 3.6.3.50, 3.6.3.51, 3.6.3.52, 3.6.3.53, 3.6.3.54, 3.6.3.6, 3.6.3.7, 3.6.3.8, 3.6.3.9, 3.6.4.1, 3.6.4.10, 3.6.4.11, 3.6.4.12, 3.6.4.13, 3.6.4.2, 3.6.4.3, 3.6.4.4, 3.6.4.5, 3.6.4.6, 3.6.4.7, 3.6.4.8, 3.6.4.9), spontaneous (no gene).
- Deoxyadenosine + H+ + H2O -> Deoxyinosine + Ammonium in the cytosol. Deoxyadenosine deaminase (EC 3.5.4.4), encoded by ABUW_2754 or ABUW_3217.
- ATP + Deoxyadenosine -> ADP + DAMP + H+ in the cytosol. Deoxyadenosine kinase (EC 2.7.1.76, 2.7.1.145, 2.7.1.74), no gene assigned.
- DAMP + H2O -> Deoxyadenosine + Phosphate in the cytosol. 5'-nucleotidase (dAMP) (EC 3.1.3.89, 3.1.3.5), encoded by ABUW_1130.